EC 1.14.99.46: pyrimidine oxygenase (BRENDA)
Synonyms: RutA
MetaCyc pathways: uracil degradation III

Mukherjee, T.; Zhang, Y.; Abdelwahed, S.; Ealick, S.E.; Begley, T.P. Catalysis of a flavoenzyme-mediated amide hydrolysis (2010), J. Am. Chem. Soc., 132, 5550-5551.
Organisms: Escherichia coli
Protein: rutA (P75898) (gene rutA, encoded in the b1012 operon, containing seven genes, rutA-G)
Natural substrates and products: thymine + FMNH2 + O2 -> (Z)-2-methylureidoacrylate peracid + FMN; uracil + FMNH2 + O2 -> (Z)-3-ureidoacrylate peracid + FMN
Substrates and products: (Z)-3-ureidoacrylic peracid decomposes nonenzymatically to form primarily (Z)-3-ureidoacrylic acid and uracil, half life of (Z)-3-ureidoacrylic peracid is 3 hours at pH 10.0 at 25°C and much less at lower pH
Cofactors: FMN; RutA-catalyzed reduction or reduction by excess NADH or DTT in the reaction buffer
Function: metabolism (RutA is involved in the pyrimidine catabolic Rut pathway, which converts uracil to 3-hydroxypropionate or 2-methyl-3-hydroxypropionate. The flavoenzyme RutA, along with the flavin reductase RutF, catalyzes the initial uracil ring opening by an unprecedented oxidative hydrolysis reaction to give 3-ureidoacrylate)
Crystal structure: purified recombinant RutA, X-ray diffraction structure determination and analysis at 1.8 A resolution
Cloning: gene rutA, expression of the His-tagged enzyme in Escherichia coli strain BL21, co-expression with rutF
Purification: recombinant His-tagged RutA from Escherichia coli strain BL21 by nickel affinity chromatography to homogeneity
Names used: RutA

Parales, R.; Ingraham, J. The surprising Rut pathway: An unexpected way to derive nitrogen from pyrimidines (2010), J. Bacteriol., 192, 4086-4088.
Organisms: Escherichia coli
Protein: rutA (P75898) (gene rutA, encoded in the rut gene cluster)
Natural substrates and products: the pyrimidine ring is cleaved directly by adding a pair of oxygen atoms and producing ureidoacrylate peracid. This odd metabolite, a strong and highly toxic oxidizing agent, is reduced spontaneously, albeit slowly, to ureidoacrylate; thymine + FMNH2 + O2 -> (Z)-2-methylureidoacrylate peracid + FMN; uracil + FMNH2 + O2 -> (Z)-3-ureidoacrylate peracid + FMN
Cofactors: FMN
Function: metabolism (RutA is the first enzyme of the pyrimidine catabolizing Rut pathway, the involved enzymes are encoded by the rut operon, including rutRABCDEFG and ydfG, overview. RutF functions as a flavin reductase that is required to regenerate the flavin mononucleotide, FMN, cofactor); the Rut pathway degrades exogenous pyrimidines as the sole nitrogen source at room temperature but not at 37°C, a restriction that is apparently a consequence of an inadequate ability to remove toxic malonic semialdehyde at the higher temperature, RutE/YdfG function. The catabolic pathway is highly expressed even in the absence of exogenous substrate and at 37°C
Names used: RutA

Kim, K.S.; Pelton, J.G.; Inwood, W.B.; Andersen, U.; Kustu, S.; Wemmer, D.E. The Rut pathway for pyrimidine degradation: novel chemistry and toxicity problems (2010), J. Bacteriol., 192, 4089-4102.
Organisms: Escherichia coli
Protein: rutA (P75898) (gene rutA)
Natural substrates and products: thymine + FMNH2 + O2 -> (Z)-2-methylureidoacrylate peracid + FMN; uracil + FMNH2 + O2 -> (Z)-3-ureidoacrylate peracid + FMN
Substrates and products: (Z)-3-ureidoacrylic peracid is not stable and decomposes nonenzymatically to give (Z)-3-ureidoacrylate; uracil + FMNH2 + O2 -> (Z)-3-ureidoacrylate peracid + FMN (RutA directly cleaves the uracil ring between N-3 and C-4 to yield ureidoacrylate; product: product analysis by both NMR spectroscopy and mass spectrometry, overview)
Cofactors: FAD (FAD works much less well than FMN); FMN (preferred cofactor)
Function: metabolism (RutA has a central role in the Rut pathway, a pyrimidine catabolic pathway, which is composed of seven proteins, all of which are required by Escherichia coli K-12 to grow on uracil as the sole nitrogen source, pathway overview. RutA works in conjunction with the flavin reductase RutF); physiological function (RutA has a central role in the Rut pathway, which is composed of seven proteins, all of which are required by Escherichia coli K-12 to grow on uracil as the sole nitrogen source)
pH optimum: 7-8.2 (assay at)
Temperature optimum: 22 °C (assay at room temperature)
Cloning: gene rutA, recombinant overexpression of His-tagged RutA in ASKA strain JW0997
Purification: recombinant His-tagged RutA from ASKA strain JW0997 by nickel affinity chromatography
Names used: RutA